Organism: Homo sapiens

Steps in order:

Reaction 1: TEAD2,TEAD4:YAP1, TBXT, FOXH1, and SMAD2,3 bind the FOXA2 gene
TEA domain family proteins (TEAD proteins) expressed in the epiblast during gastrulation bind the YAP1 activator and the core element of the node-notochord enhancer of the forkhead box FOXA2 gene, also called HNF3B (inferred from mouse homologs). SMAD2,3 activated by NODAL signaling (inferred from mouse homologs) interact with the pioneer transcription factor FOXH1 at the FOXA2 promoter to activate transcription of FOXA2 in pluripotent stem cells (Kim et al. 2011 and inferred from mouse homologs) and are inferred to do the same in axial mesoderm. TBXT (T, Brachyury) binds near the transcription start site of the FOXA2 gene (inferred from mouse homologs).
Equation: FOXA2 gene + TEAD2:YAP1,TEAD4:YAP1 + TBXT + FOXH1 + Phospho-R-SMAD -> TEAD2,TEAD4:YAP1:FOXH1:p-SMAD2,3:TBXT:FOXA2 gene
Takes place in: nucleoplasm
Where:
  TEAD2:YAP1,TEAD4:YAP1 = any of TEAD2:YAP1, TEAD4:YAP1
  TEAD2:YAP1 = complex of YAP1, TEAD2
  TEAD4:YAP1 = complex of YAP1, TEAD4
  Phospho-R-SMAD = any of p-2S-SMAD2, p-2S-SMAD3
  p-2S-SMAD2: with O-phospho-L-serine at 465, O-phospho-L-serine at 467
  p-2S-SMAD3: with O-phospho-L-serine at 423, O-phospho-L-serine at 425
  TEAD2,TEAD4:YAP1:FOXH1:p-SMAD2,3:TBXT:FOXA2 gene = complex of FOXA2 gene, TEAD2:YAP1,TEAD4:YAP1, TBXT, FOXH1, Phospho-R-SMAD
PMID: 21741376
Follows, from another pathway: The SMAD2/3:SMAD4 complex transfers to the nucleus; YAP1 binds TEAD2; YAP1 binds TEAD4
Followed by: step 2

Reaction 2: Expression of FOXA2 in the anterior primitive streak
Forkhead box protein A2 (FOXA2, also called HNF3B) is first expressed at the anterior end of the primitive streak and then persists in notochord and definitive endoderm (inferred from the mouse homolog). The FOXA2 gene contains enhancers that activate and enhance expression in the node and notochord (inferred from the mouse homolog). NODAL signaling activates SMAD2, SMAD3 which then interact with FOXH1 at the FOXA2 promoter to activate transcription of FOXA2 (inferred from endoderm in Kim et al. 2011, also inferred from mouse ebryonic stem cells). TEAD proteins also bind the FOXA2 promoter and interact with YAP1 to enhance transcription (inferred from mouse homologs). FOXA2 is required for formation of the node and notochord (inferred from mouse embryos).
Equation: FOXA2 gene -> FOXA2
Takes place in: nucleoplasm
Activated by: TEAD2,TEAD4:YAP1:FOXH1:p-SMAD2,3:TBXT:FOXA2 gene
PMID: 21741376
Followed by: step 4, step 3
Leads on, in another pathway, to: TCF7L2:CTNNB1, EOMES, TBXT, MIXL1, SMAD2,3, FOXA2, GATA4, and GATA6 bind the SOX17 gene; SMAD2,3, FOXA2, TBXT, and GATA6 bind the GATA4 gene; Expression of GATA4 in definitive endoderm

Reaction 3: Expression of SHH in axial mesoderm
Sonic hedgehog (SHH) is expressed during in vitro differentiation of human notochord cells (Diaz-Hernandez et al. 2020). In the notochord, SHH is activated by FOXA1 and FOXA2 (inferred from mouse homologs). SHH secreted by the notochord patterns adjacent tissue, including floor plate, somitocoele, and neural tube (inferred from mouse homologs).
Equation: SHH gene [nucleoplasm] -> SHH(24-462) [endoplasmic reticulum lumen]
Activated by: FOXA1 [nucleoplasm] | FOXA2 [nucleoplasm]
PMID: 10441331, 31840817

Reaction 4: Expression of NOTO in axial mesoderm
Expression of homeobox protein NOTO is activated by FOXA2 and TBXT (T, BRACHYURY) (inferred from mouse homologs). NOTO is activated during in vitro differentiation of human notochord cells (Diaz-Hernandez et al. 2020). TEAD2:YAP and LEF1:CTNNB1 or TCF7:CTNNB1 activate the NOTO promoter in vitro but appear to be dispensable for activation in the node and notochord in vivo (inferred from mouse homologs). NOTO represses paraxial mesoderm fate and maintains axial mesoderm fate (inferred from mouse embryos). Knockout of Noto in mice demonstrates that Noto regulates node morphogenesis, notochordal ciliagenesis, and left-right patterning (Beckers et al. 2007). Part of this regulation is accomplished by the activation of cilia-related genes in the node and posterior region of the notochord by Noto (Beckers et al. 2007).
Equation: NOTO gene -> NOTO
Takes place in: nucleoplasm
Activated by: FOXA1 | LEF1,TCF7:CTNNB1 | FOXA2 | TBXT | TEAD2:YAP1
Where:
  LEF1,TCF7:CTNNB1 = complex of LEF1,TCF7, CTNNB1
  LEF1,TCF7 = any of LEF1, TCF7
PMID: 31840817, 23383217, 17884984
Follows, from another pathway: Expression of TBXT (T, Brachyury) in the primitive streak; Beta-catenin displaces TLE:HDAC1 from TCF/LEF

Members (14): CTNNB1, FOXA1, FOXA2, FOXH1, LEF1, NOTO, SHH, SMAD2, SMAD3, TBXT, TCF7, TEAD2, TEAD4, YAP1

These steps make up the pathway: Formation of axial mesoderm
Reactome R-HSA-9796292; GO: axial mesoderm formation (GO:0048320)

Part of: Gastrulation

Axial mesoderm, also called chordamesoderm, is formed by cells ingressing at the anterior end of the primitive streak. The axial mesoderm produces three types of cells, namely (from anterior to posterior) prechordal plate, anterior head process, and node-derived notochord precursors (reviewed in Balmer et al. 2016). In mouse and rat, the prechordal plate gives rise to cells in the foregut endoderm, oral endoderm, and ventral cranial mesoderm (Aoto et al. 2009); the anterior head process gives rise to the anterior portion of the notochord; notochord precursors give rise to the remaining posterior region of the notochord. Contribution of axial mesoderm in humans is less well characterized (Muller and O'Rahilly 2003). (
All these cells initially form a single columnar epithelium, the notochordal plate, that is contiguous with the endoderm. The notochordal plate then submerges into the embryo to form the tubular notochord structure. During embryogenesis the notochord not only provides physical stiffness but also produces signaling molecules such as Sonic Hedgehog (SHH) that pattern surrounding tissues. After the notochord forms, it regresses in regions where vertebrae form and expands in the perichordal disc to form the nuclei pulposi, cartilage-like discs that are interspersed with the vertebrae (reviewed in Williams et al. 2019).
Formation of the axial mesoderm is initiated by NODAL signaling via SMAD2,3 proteins that interact with the FOXH1 pioneer transcription factor (inferred from the activities of mouse homologs, as described by Hoodless et al. 2001, Yamamoto et al. 2001). TEAD proteins (inferred from mouse homologs as described by Sawada et al. 2005), which are negatively regulated by the HIPPO signaling pathway, and TBXT (T, BRACHURY) (inferred from mouse homologs, as described by Lolas et al. 2014), whose expression is initiated prior to primitive streak formation, act with the SMADs and FOXH1 to activate FOXA2, which then participates in activating downstream targets such as NOTO and SHH.
PMID: 19103193, 12566624, 26845388, 24616493, 30902259, 11358868, 16207754, 11358869